Ortholog: photosystem I subunit VIII
KEGG ortholog K02696
Symbol: psaI

Pathways
  Photosynthesis (map00195)
  Metabolic pathways (map01100)

Functional classification
  KEGG Orthology (KO) > Brite Hierarchies > Protein families: metabolism > Photosynthesis proteins
  Photosynthesis proteins > Photosystem and electron transport system > Photosystem I (P700 chlorophyll a) [OT] > Other common subunits

Genes in model organisms
  Arabidopsis thaliana (thale cress): psaI
  Oryza sativa japonica (Japanese rice): psaI
  Synechocystis sp. PCC 6803: psaI
